# Levomethadyl acetate
KEGG compound C08012
Also called: LAAM

Properties
  Formula: C23H31NO2
  Exact mass: 353.2355
  Mol weight: 353.50

Reactions
  Levomethadyl acetate <=> L-alpha-Acetyl-N-normethadol (R08341, EC 1.14.14.-)

Pathways
  Drug metabolism - cytochrome P450 (map00982)

Comment
  Same as: D04716

Cross-references
  CAS: 1477-40-3
  PubChem: 10212
  ChEBI: 6441
  J-GLOBAL: J41.405K
